Pathway figure: Biosynthetic pathway to AI-2
Paper: S-Ribosylhomocysteine Analogues Containing a [4-Thio]ribose Ring. Adam J. Sobczak, et al. Carbohydr Res. ;415:39-47. PMC4604056, F1

Caption: Biosynthetic pathway to AI-2. Enzymatic conversion of SRH to DPD by LuxS.
